Reaction: NADH + trans-but-2-enoyl-[acp] = Butyryl-ACP + NAD(+)
Not balanced or not checked.
Compounds:
- NADH (MNXM10; chebi:57945), C21H27N7O14P2, charge -2, SMILES NC(=O)C1=CN([C@@H]2O[C@H](COP(=O)([O-])OP(=O)([O-])OC[C@H]3O[C@@H](N4C=NC5=C4N=CN=C5N)[C@H](O)[C@@H]3O)[C@@H](O)[C@H]2O)C=CC1
- trans-but-2-enoyl-[acp] (MNXM728706; chebi:132146), C4H5OS*, charge 0, SMILES [*]SC(=O)/C=C/C
- Butyryl-ACP (MNXM728734; seedM:cpd11464)
- NAD(+) (MNXM8; chebi:57540), C21H26N7O14P2, charge -1, SMILES NC(=O)C1=CC=C[N+]([C@@H]2O[C@H](COP(=O)([O-])OP(=O)([O-])OC[C@H]3O[C@@H](N4C=NC5=C4N=CN=C5N)[C@H](O)[C@@H]3O)[C@@H](O)[C@H]2O)=C1

The same reaction in each source database:
- ModelSEED: NAD + Butyryl-ACP = NADH + 2 H+ + But-2-enoyl-[acyl-carrier protein]

Names: Butyryl-[acyl-carrier protein]:malonyl-CoA C-acyltransferase(decarboxylating, oxoacyl- and enoyl-reducing); 2enoyl-acp reductase (c4:0); Butyryl-[acyl-carrier protein]:malonyl-CoA; C-acyltransferase(decarboxylating, oxoacyl- and enoyl-reducing); R04429; butyryl-[acp]:NAD+ trans-2-oxidoreductase; enoyl-[acyl-carrier protein] reductase [NADH], putative / NADH-dependent enoyl-ACP reductase, putative; enoyl-[acyl-carrier-protein] reductase (NADH) (n-C4:0); enoyl-[acyl-carrier protein] reductase [NADH], chloroplast, putative / NADH-dependent enoyl-ACP reductase, putative; R_R04429_p; enoyl-[acyl-carrier-protein] reductase (NADH); fatty-acyl-CoA synthase system
EC numbers: 1.3.1.9 (enoyl-[acyl-carrier-protein] reductase (NADH)); 2.3.1.86 (fatty-acyl-CoA synthase system)
Source identifiers: ModelSEED rxn05322, ModelSEED rxn31253
MetaNetX MNXR148726
